dTDP-3-methyl-4-oxo-2,6-dideoxy-L-glucose (cpd08712) in ModelSEED biochemistry

formula C17H24N2O14P2, charge -2, mass 542.0; SMILES Cc1cn([C@H]2C[C@H](O)[C@@H](COP(=O)([O-])OP(=O)([O-])O[C@@H]3C[C@@](C)(O)C(=O)[C@H](C)O3)O2)c(=O)[nH]c1=O; InChIKey JOZTVKXGCLUNKC-DHBRWODKSA-L

KEGG C11915

Formed in:
- S-Adenosyl-L-methionine + dTDP-4-oxo-2,6-dideoxy-L-mannose <=> S-Adenosyl-homocysteine + H+ + dTDP-3-methyl-4-oxo-2,6-dideoxy-L-glucose (rxn04297, EC 2.1.1.-)
Consumed in:
- NADPH + H+ + dTDP-3-methyl-4-oxo-2,6-dideoxy-L-glucose <=> NADP + dTDP-L-mycarose (rxn04298, EC 1.1.1.-)
- NADPH + H+ + dTDP-3-methyl-4-oxo-2,6-dideoxy-L-glucose <=> NADP + dTDP-beta-L-mycarose (rxn14389)